Vamp4 (MGI:MGI:1858730)
Organism: Mus musculus
Type: Gene Ontology causal activity model

Annotated activities:
- Vamp4 acts causally upstream of or within cellular response to type II interferon [direct assay: PMID 19144319]
- Vamp4 acts causally upstream of or within Golgi to plasma membrane protein transport [mutant phenotype: PMID 20582536]
- Vamp4 acts causally upstream of or within regulation of Golgi to plasma membrane protein transport [mutant phenotype: PMID 18227281]
Other statements:
- Vamp4 (located in Golgi apparatus) [direct assay: PMID 18321981]
- Vamp4 (located in phagocytic vesicle) [direct assay: PMID 19144319]
- Vamp4 (located in trans-Golgi network) [direct assay: PMID 12682051]
- Vamp4 (part of SNARE complex) [direct assay: PMID 19620288]